Reaction: H(+) (MNXM1) [side 1] + ADP (MNXM40333) [side 1] + 21-hydroxypregnenolone (MNXM735991) [side 2] + phosphate (MNXM9) [side 1] = ATP (MNXM3) [side 1] + 21-hydroxypregnenolone (MNXM735991) [side 1] + H2O (WATER) [side 1]
Mass and charge balanced. Transport between compartments.
Compounds:
- H(+) (MNXM1; mnx:PROTON), H, charge 1, SMILES [H+]
- ADP (MNXM40333; chebi:456216), C10H12N5O10P2, charge -3, SMILES NC1=NC=NC2=C1N=CN2[C@@H]1O[C@H](COP(=O)([O-])OP(=O)([O-])[O-])[C@@H](O)[C@H]1O
- 21-hydroxypregnenolone (MNXM735991; chebi:28043), C21H32O3, charge 0, SMILES C[C@]12CC[C@H]3[C@@H](CC=C4C[C@@H](O)CC[C@@]43C)[C@@H]1CC[C@@H]2C(=O)CO
- phosphate (MNXM9; chebi:43474), HO4P, charge -2, SMILES [H]OP(=O)([O-])[O-]
- ATP (MNXM3; chebi:30616), C10H12N5O13P3, charge -4, SMILES NC1=NC=NC2=C1N=CN2[C@@H]1O[C@H](COP(=O)([O-])OP(=O)([O-])OP(=O)([O-])[O-])[C@@H](O)[C@H]1O
- H2O (WATER; mnx:WATER), H2O, charge 0, SMILES [H]O[H]

The same reaction in each source database:
- BiGG: ADP C10H12N5O10P2 [cytosol] + H+ [cytosol] + Phosphate [cytosol] + 21-Hydroxypregnenolone [extracellular] = ATP C10H12N5O13P3 [cytosol] + H2O H2O [cytosol] + 21-Hydroxypregnenolone [cytosol]
- VMH: Water [cytosol] + ATP [cytosol] + 21-Hydroxypregnenolone [cytosol] => h [cytosol] + ADP [cytosol] + hydrogenphosphate [cytosol] + 21-Hydroxypregnenolone [extracellular]

Names: Transport of 21-Hydroxypregnenolone, Active Transport

Source identifiers: BiGG 21HPRGNLONEt1, VMH 21HPRGNLONEt1
MetaNetX MNXR153839
